MNXR154905: Biomass component: Chlorophylls and pigments

Reaction: Biomass: chlorophylls and pigments (MNXM1092609) = BIOMASS + 0.047 Chlorophyll c1 (MNXM1092708) + 0.1033 Chlorophyll c2 (MNXM1092709) + 0.0116 Diadinoxanthin (MNXM1092883) + 0.4821 Fucoxanthin (MNXM1092984) + 0.0461 all-trans-beta-carotene (MNXM1108250) + 0.6267 Chlorophyll a (MNXM736583)
Not balanced or not checked.

The same reaction in each source database:
- BiGG BIOMASS_pigm_h (Biomass component: Chlorophylls and pigments): Biomass: chlorophylls and pigments = BIOMASS + 0.0461 Beta-Carotene + 0.6267 Chlorophyll a + 0.047 Chlorophyll c1 + 0.1033 Chlorophyll c2 + 0.4821 Fucoxanthin + 0.0116 Diadinoxanthin
